Organism: Saccharomyces cerevisiae
Source: UbiBrowser, known E3 ligase substrates

Substrates (1):
- NCE103 (carbonate dehydratase NCE103): PMID 31789040

E3 family: Other
E3 ubiquitin ligase: HEYL
